# (ER)-localized multiprotein complex, Ig heavy chains associated
Organism: Mus musculus
Source: CORUM 5.0

Subunits:
1. Cabp1
2. Dnajb11
3. Hsp90b1
4. Hspa5
5. Hyou1
6. P4hb
7. Pdia4
8. Ppib
9. Sdf2l1
10. Uggt1